Candidate Homo sapiens genes, from OCR of the figure and alias matching: ADAM10, SMAD7, SMAD4, SMAD2, SMAD3, RHO
Candidate Mus musculus genes, from OCR of the figure and alias matching: Adam10, Csl, Smad7, Smad4, Tgfbr2, Smad2, Smad3, Rho

Caption: Rho/ROCK, Notch, and TGF-β signaling pathways. Rho/ROCK signaling pathway: Rho proteins can be activated by GEFs, involving the conversion of Rho-GDP to Rho-GTP, which activates ROCK. Notch signaling pathway: Notch signaling is initiated when ligands (Delta or Jagged) on the origin cell bind to Notch receptors on the recipient cell. Membrane-situated ADAM10 clamps the Notch extracellular domain to the plasma membrane and causes the release of the extracellular Notch fragment, still bound to its ligand, which initiates intracellular signaling. The remaining part of the Notch molecule is processed by a γ-secretase protease complex, which results in the release of the NICD. The NICD is then translocated to the nucleus, where it forms a Notch transcriptional activation complex with the DNA-binding protein CSL (also known as RBP-JK) and regulates Notch target gene expression. TGF-β signaling pathway: Active TGF-β binds to type II and type I receptors, activating downstream SMAD-dependent and SMAD-independent signaling pathways, including the RhoA and MAPK signaling pathways. GEFs, guanine nucleotide exchange factors; GAPs, GTPase-activating proteins; LIMK, LIM kinase; MLCK, myosin light chain kinase; p-MLC, phospho-myosin light chain; MLCP, phospho-myosin light chain phosphatase; ADAM10, metalloproteinase domain-containing protein; Delta/Jagged, Notch ligands; NICD, Notch intracellular domain; TGF-β, transforming growth factor β.
Paper: Signaling Pathways Related to Oxidative Stress in Diabetic Cardiomyopathy. Meng-ling Peng, et al. Front Endocrinol (Lausanne). 2022;13:907757. PMC9240190, F5
Pathway figure: Signaling Pathways Related to Oxidative Stress in Diabetic Cardiomyopathy
